Enzyme class EC 7.1.2.-: Translocases > Catalysing the translocation of hydrons > Hydron translocation linked to the hydrolysis of a nucleoside triphosphate

Members:

- EC 7.1.2.1: P-type H(+)-exporting transporter. ATP + H2O + H(+)(in) = ADP + phosphate + 2 H(+)(out)
- EC 7.1.2.2: H(+)-transporting two-sector ATPase. ATP + H2O + 4 H(+)(in) = ADP + phosphate + 5 H(+)(out)
